Regulon: SahR regulon
Organism: Erythrobacter sp. NAP1
Source: RegPrecise 3
Regulator type: Transcription factor
Regulation mode: repressor
Size: 6 genes in 3 operons
Method: comparative genomics reconstruction; positions are relative to the first gene's start codon
Biological process: Methionine metabolism
Effector: S-adenosylhomocysteine
Regulator family: ArsR
Regulator locus tag: NAP1_10493
Regulog: SahR - Sphingomonadales

Regulated operons:
- metK. Site: ATATAAAGGTTTCCTTATGT at -80 (score 5.6). Genes: metK (NAP1_11848): S-adenosylmethionine synthetase (EC 2.5.1.6).
- ahcY. Site: ATATAAAGAAAACTTTATAT at -115 (score 6.3). Genes: ahcY (NAP1_04180): Adenosylhomocysteinase (EC 3.3.1.1).
- sahR-metF-metH2-metH. Sites: ATTTACACATATCTAAATAT at -40 (score 5.2); ATATCTAAATATCTTTATAT at -32 (score 5.6). Genes: sahR (NAP1_10493): Transcriptional regulator of methionine metabolism, ArsR family; metF (NAP1_10488): 5,10-methylenetetrahydrofolate reductase (EC 1.5.1.20); metH2 (NAP1_10483): 5-methyltetrahydrofolate--homocysteine methyltransferase (EC 2.1.1.13); metH (NAP1_10478): 5-methyltetrahydrofolate--homocysteine methyltransferase (EC 2.1.1.13).
